Compound VII
KEGG compound C06489
Also called: 5-(5-(6-Chloro-4-(4,5-dihydro-2-oxazolyl)phenoxy)pentyl)-3-methylisoxazole

[Properties]
Formula: C18H21ClN2O3
Exact mass: 348.1241
Mol weight: 348.8239

[Cross-references]
PubChem: 8720
ChEBI: 47727
PDB-CCD: W33[PDBj]
NIKKAJI: J294.089B
